# 4-hydroxymandelate oxidase
EC 1.1.3.46
Class: Oxidoreductases > Acting on the CH-OH group of donors > With oxygen as acceptor
Systematic name: (S)-4-hydroxymandelate:oxygen 1-oxidoreductase
Also called: 4HmO; HmO

Reaction:
(S)-4-hydroxymandelate + O2 = 2-(4-hydroxyphenyl)-2-oxoacetate + H2O2

Reactions in KEGG:
(S)-4-Hydroxymandelate + Oxygen <=> 4-Hydroxyphenylglyoxylate + Hydrogen peroxide (R06633)

Substrates:
(S)-4-hydroxymandelate; O2

Products:
2-(4-hydroxyphenyl)-2-oxoacetate; H2O2

Pathways:
Monobactam biosynthesis (map00261)
Biosynthesis of vancomycin group antibiotics (map01055)
Metabolic pathways (map01100)
Biosynthesis of secondary metabolites (map01110)

Comment:
A flavoprotein (FMN). The enzyme from the bacterium Amycolatopsis orientalis is involved in the biosynthesis of L-(4-hydroxyphenyl)glycine and L-(3,5-dihydroxyphenyl)glycine, two non-proteinogenic amino acids occurring in the vancomycin group of antibiotics.

Orthologs:
4-hydroxymandelate oxidase (hmo, nocN, K16422)

History:
EC 1.1.3.46 created 2014

References:
Hubbard BK et al. Biosynthesis of L-p-hydroxyphenylglycine, a non-proteinogenic amino acid constituent of peptide antibiotics. Chem Biol 7:931-42 (2000) PMID:11137816
Li TL et al. Characterisation of a hydroxymandelate oxidase involved in the biosynthesis of two unusual amino acids occurring in the vancomycin group of antibiotics. Chem Commun (Camb) 1752-3 (2001) PMID:12240298
